MNXR149704: reaction in the MetaNetX namespace

Reaction: chloroacetate (MNXM1468) + 3 H(+) (MNXM1) + succinate (MNXM25) = 2-chloro-3-oxoadipic acid (MNXM6063) + H2O (WATER)
Mass and charge balanced.
Compounds:
- chloroacetate (MNXM1468; chebi:23123), C2H2ClO2, charge -1, SMILES O=C([O-])CCl
- H(+) (MNXM1; mnx:PROTON), H, charge 1, SMILES [H+]
- succinate (MNXM25; chebi:30031), C4H4O4, charge -2, SMILES O=C([O-])CCC(=O)[O-]
- 2-chloro-3-oxoadipic acid (MNXM6063; chebi:19500), C6H7ClO5, charge 0, SMILES O=C(O)CCC(=O)C(Cl)C(=O)O
- H2O (WATER; mnx:WATER), H2O, charge 0, SMILES [H]O[H]

The same reaction in each source database:
- ModelSEED rxn04670: H2O + 2-Chloro-3-oxoadipate = Succinate + H+ + Chloroacetic acid
